PSMD10P2 (Homo sapiens): relations recorded in Comparative Toxicogenomics Database

PSMD10P2 is affected by N-Nitrosopyrrolidine [PMID 32234424]; O-methyleugenol [PMID 32234424]; benzo[a]pyrene [PMID 32234424].